Reaction class: N5x-N5y:*-O3a:C8x+C8x-C8x+C8x
KEGG reaction class RC02532 (atom-type changes at the reaction centre, the different atoms and the matched atoms)

[Substrate-product pairs]
* 4-(N-Nitrosomethylamino)-1-(3-pyridyl)-1-butanone / 4-(Methylnitrosamino)-1-(1-oxido-3-pyridinyl)-1-butanone
* 4-(Methylnitrosamino)-1-(3-pyridyl)-1-butanol / 4-(Methylnitrosamino)-1-(3-pyridyl-N-oxide)-1-butanol

[Reactions]
* 4-(N-Nitrosomethylamino)-1-(3-pyridyl)-1-butanone <=> 4-(Methylnitrosamino)-1-(1-oxido-3-pyridinyl)-1-butanone (R09429)
* 4-(Methylnitrosamino)-1-(3-pyridyl)-1-butanol <=> 4-(Methylnitrosamino)-1-(3-pyridyl-N-oxide)-1-butanol (R09430)

[Pathways]
* Metabolism of xenobiotics by cytochrome P450 (rn00980)
